Olfr389 (MGI:MGI:3030223)
GO-CAM causal activity model. Organism: Mus musculus.

Annotated activities:
- Or1e29 acts causally upstream of or within sensory perception of smell [PMID 14611657]
- Or1e29 acts causally upstream of or within G protein-coupled receptor signaling pathway [PMID 14611657]
- Or1e29 has olfactory receptor activity [PMID 14611657]
Other statements:
- Or1e29 (located in membrane) [PMID 14611657]